3-deoxy-D-manno-octulosonate biosynthesis in Haemophilus ducreyi (strain 35000HP / ATCC 700724)

Class: Carbohydrate biosynthesis

Sub-pathway: 3-deoxy-D-manno-octulosonate from D-ribulose 5-phosphate
Step 2 of 3: 2-dehydro-3-deoxyphosphooctonate aldolase, gene kdsA (HD_0857), UniProt Q7VMV6, EC 2.5.1.55
  D-arabinose 5-phosphate + phosphoenolpyruvate + H2O = 3-deoxy-alpha-D-manno-2-octulosonate-8-phosphate + phosphate [RHEA:14053]
  Location: Cytoplasm
  Evidence for the pathway: by sequence model
